arginine transport system substrate-binding protein
KEGG ortholog K09996
Symbol: artJ

Pathways
ABC transporters (map02010)

Functional classification
KEGG Orthology (KO) > Brite Hierarchies > Protein families: signaling and cellular processes > Transporters
Transporters > ABC transporters, prokaryotic type > Phosphate and amino acid transporters > Arginine transporter

Genes in model organisms
Escherichia coli K-12 MG1655: artJ

Cross-references
COG: COG0834
TC: 3.A.1.3.3

References
Walshaw DL et al. Distribution of a sub-class of bacterial ABC polar amino acid transporter and identification of an N-terminal region involved in solute specificity. FEBS Lett 414:397-401 (1997) PMID:9315727
Wissenbach U et al. A third periplasmic transport system for L-arginine in Escherichia coli: molecular characterization of the artPIQMJ genes, arginine binding and transport. Mol Microbiol 17:675-86 (1995) PMID:8801422
